MS4A5 (membrane-spanning 4-domains, subfamily A, member 5)
Signalling relations curated in SPIKE. Organism: Homo sapiens.

Interacts with: CFTR (Y2H) [PMID 17145710]